Organism: Streptococcus equi subsp. equi (strain 4047)

Sub-pathway: L-glutamate 5-semialdehyde from L-glutamate
Step 1 of 2: Glutamate 5-kinase, gene proB (SEQ_1808), UniProt C0M7B1, EC 2.7.2.11
  L-glutamate + ATP = L-glutamyl 5-phosphate + ADP [RHEA:14877]
  Location: Cytoplasm
  Function: Catalyzes the transfer of a phosphate group to glutamate to form L-glutamate 5-phosphate.
  Evidence for the pathway: by sequence model

Pathway: L-proline biosynthesis (amino-acid biosynthesis) in Streptococcus equi subsp. equi (strain 4047).
